Organism: Ralstonia pickettii (strain 12J)

Sub-pathway: L-leucine from 3-methyl-2-oxobutanoate
Step 1 of 4: 2-isopropylmalate synthase, gene leuA (Rpic_4806), UniProt B2UJY9, EC 2.3.3.13
  3-methyl-2-oxobutanoate + acetyl-CoA + H2O = (2S)-2-isopropylmalate + CoA + H(+) [RHEA:21524]
  Cofactors: Mg(2+)
  Location: Cytoplasm
  Function: Catalyzes the condensation of the acetyl group of acetyl-CoA with 3-methyl-2-oxobutanoate (2-ketoisovalerate) to form 3-carboxy-3-hydroxy-4-methylpentanoate (2-isopropylmalate).
  Evidence for the pathway: by sequence model

Pathway: L-leucine biosynthesis (amino-acid biosynthesis) in Ralstonia pickettii (strain 12J).
